Organism: Clostridia-1
Source: RegPrecise 3
Regulator type: Transcription factor
Genomes: Clostridium perfringens ATCC 13124 (2 genes); Clostridium acetobutylicum ATCC 824 (3 genes); Clostridium botulinum A str. ATCC 3502 (3 genes)
Most common sites: ATAGTGGTCTAGACAAGTTA, AAATTGGTATATACAACATG, AAATTGGTATATACAACATA

Regulated gene orthologs, most conserved first:
- nagR (Transcriptional regulator of N-Acetylglucosamine utilization, GntR family): 3 of 3 genomes (CPF_2745, CAC0189, CBO2835)
- nagB (Glucosamine-6-phosphate deaminase (EC 3.5.99.6)): 3 of 3 genomes (CPF_2744, CAC0187, CBO2833)
- nagA (N-acetylglucosamine-6-phosphate deacetylase (EC 3.5.1.25)): 2 of 3 genomes (CAC0188, CBO2834)

Regulog: NagR - Clostridia-1
Biological process: N-acetylglucosamine utilization
Regulator family: GntR/Others
